Curated chemical-gene interactions, Comparative Toxicogenomics Database
Organism: Mus musculus

Effects on cell and tissue processes:
- the compound analog results in increased negative regulation of ATP:ADP antiporter activity, in Liver, Mitochondria (PMID 24863614)

Compound: atractyligenine (MeSH C462123)
